SCMH1: pathway-derived functional interactions
Reactome functional interaction network. Organism: Homo sapiens.

SCMH1 acts on [catalysis, shared input] SUMO1, UBE2I.
SCMH1 acts on [catalysis] CASP8AP2, CETN2, CTBP1, DNMT3A, HNRNPK, SUMO2, SUMO3.
SCMH1 inhibits (-) and is acted on by [activation, inhibition] KDM6B.
SCMH1 is acted on by [catalysis] MAPK11, MAPK14, MAPKAPK3.
SCMH1 is functionally linked, without direction, to [same complex, shared input] H3-3A, H3C1, H3C15, H4C1.
SCMH1 is functionally linked, without direction, to [same complex] BMI1, CBX2, CBX4, CBX6, CBX8, PCGF2, PHC1, PHC2, PHC3, RING1, RNF2.